Methyprylon Drug Metabolism Action Pathway (PW145196)

Organism: Homo sapiens
Category: Drug Action

Compounds and other labels in the diagram
Methyprylon